SIK3: pathway-derived functional interactions
Reactome functional interaction network. Organism: Homo sapiens.

- SIK3 acts on [activation] CRTC2.
- SIK3 is acted on by [activation] CAB39, STK11, STRADA, STRADB.
- SIK3 is functionally linked, without direction, to [same complex, shared input] SFN, YWHAB, YWHAE, YWHAG, YWHAH, YWHAQ, YWHAZ.